Pathway figure: miRNAs control inflammatory response in ECs
Paper: Chemokines and microRNAs in atherosclerosis. Petra Hartmann, et al. Cell Mol Life Sci. 2015;72(17):3253-3266. PMC4531138, F2
Text mining of the figure suggests these Homo sapiens genes: KLF2, BTRC, KLF4, SIRT1, THBS1, TRAF6, IRAK1, RGS16, TGFBR1, PPARA, SMAD2, CXCR4, CXCL12, CXCL1, CCL2

Caption: miRNAs control inflammatory response in ECs. miRNAs control the expression of inflammatory chemokines such as CCL2 and CXCL1 predominantly indirectly by regulating the expression of signaling molecules of the NF-κB signaling pathway. For instance, miR-181b inhibits the NF-κB-mediated CXCL1 expression by suppressing the expression of importin-α3, which is required for the nuclear translocation of NF-κB. miR-103 and miR-92a targets the NF-κB inhibitor KLF4, thereby increasing CCL2 and CXCL1 expression in ECs. In contrast, miR-21 reduces CCL2 expression by blocking the AP-1 signaling pathway. A direct regulation of CCL2 is reported for miR-495, which induces CCL2 mRNA degradation by binding to its response element in the 3′ UTR. Moreover, miR-126-3p controls the expression of CXCL12, directly and indirectly via its target RGS16. NF-κB nuclear factor-κB, CCL2 chemokine (CC motif) ligand 2, CXCL1 chemokine (CXC motif) ligand 1, CXCL12 chemokine (CXC motif) ligand 12, CXCR4 chemokine (CXC motif) receptor 4, KLF2/4 Krüppel-like factor 2/4, SOCS1 suppressor of cytokine signaling 1, β‐TRC β‐transducin repeat‐containing gene, TAK1 transforming growth factor β-activated kinase 1, TRAF6 TNF receptor-associated factor 6, IRAK1 interleukin-1 receptor-associated kinase 1/2, RGS16 regulator of G-protein signaling 16, SIRT1 sirtuin-1, THBS1 thrombospondin 1, TGFBR1 transforming growth factor, beta receptor 1, SMAD2 SMAD family member 2, PPARα peroxisome proliferator-activated receptor α, AP-1 activator-protein 1. The dashed arrow indicates an indirect regulation
